L-valine biosynthesis in Xylella fastidiosa (strain M12)

Class: Amino-acid biosynthesis

Sub-pathway: L-valine from pyruvate
Step 3 of 4: Dihydroxy-acid dehydratase, gene ilvD (Xfasm12_0079), UniProt B0U281, EC 4.2.1.9
  (2R)-2,3-dihydroxy-3-methylbutanoate => 3-methyl-2-oxobutanoate + H2O [RHEA:24809]
  (2R,3R)-2,3-dihydroxy-3-methylpentanoate => (S)-3-methyl-2-oxopentanoate + H2O [RHEA:27694]
  Cofactors: [2Fe-2S] cluster, Mg(2+)
  Function: Functions in the biosynthesis of branched-chain amino acids. Catalyzes the dehydration of (2R,3R)-2,3-dihydroxy-3-methylpentanoate (2,3-dihydroxy-3-methylvalerate) into 2-oxo-3-methylpentanoate (2-oxo-3-methylvalerate) and of (2R)-2,3-dihydroxy-3-methylbutanoate (2,3-dihydroxyisovalerate) into 2-oxo-3-methylbutanoate (2-oxoisovalerate), the penultimate precursor to L-isoleucine and L-valine, respectively.
  Evidence for the pathway: by sequence model
